PSG9 (Homo sapiens): relations recorded in Comparative Toxicogenomics Database
This database curates links between chemicals and genes. Its gene-to-gene pairs are inferred by rule, often only because both genes are linked to the same chemical, so the cited papers may not show a direct effect.

PSG9 is affected by 3-methylcholanthrene [PMID 20348232]; Arsenic [PMID 25304211]; BKM120 [PMID 36139627]; Copper [PMID 24690739]; N(alpha)-methyl-L-tryptophan [PMID 31054353]; N,N-diethyl-m-toluamide [PMID 27091632]; aflatoxin B1 [PMID 27153756, 30157460]; aristolochic acid A [PMID 33212167]; benzo[a]pyrene [PMID 27901495]; beta-naphthoflavone [PMID 32858204]; cyclosporin A [PMID 27989131]; disulfiram [PMID 24690739]; fipronil [PMID 27091632]; lucanthone [PMID 21148553]; potassium chromate [PMID 22714537]; silicon dioxide [PMID 25351596]; sotorasib [PMID 36139627]; trametinib [PMID 36139627]; valproic acid [PMID 29154799].
PSG9 is in a complex with AHR.